Relations of Homo sapiens ZNF644 in Comparative Toxicogenomics Database, through Pathway Commons
This database curates links between chemicals and genes. Its gene-to-gene pairs are inferred by rule, often only because both genes are linked to the same chemical, so the cited papers may not show a direct effect.

ZNF644 controls expression of BAX [PMID 36052886]; CCND1 [PMID 36052886]; HIPK1 [PMID 36052886]; IL6 [PMID 36052886]; MIR335 [PMID 36052886]; TNF [PMID 36052886].
ZNF644 has its expression controlled by INS [PMID 28628672].
ZNF644 is affected by 3-isobutyl-1-methyl-7H-xanthine [PMID 28628672]; 4,4'-sulfonyldiphenol [PMID 28628672]; FR900359 [PMID 37730182]; N(alpha)-methyl-L-tryptophan [PMID 31054353]; acrolein [PMID 32699268]; all-trans-retinoic acid [PMID 33167477]; alpha-pinene [PMID 32699268]; aristolochic acid A [PMID 33212167]; atrazine [PMID 22378314, 25929836]; benzo[a]pyrene diol epoxide I [PMID 19150397]; bisphenol F [PMID 28628672]; cadmium dichloride [PMID 26472689]; caffeine [PMID 35688186]; cisplatin [PMID 27392435]; clorgyline [PMID 19691856]; copper(II) sulfate [PMID 19549813]; coumarin [PMID 35688186]; cyclosporin A [PMID 25562108]; dexamethasone [PMID 28628672]; dicrotophos [PMID 28302478]; formaldehyde [PMID 20655997]; indometacin [PMID 28628672]; leflunomide [PMID 28988120]; lipopolysaccharide [PMID 36052886]; methylmercury chloride [PMID 28001369].
ZNF644 is affected by ozone [PMID 32699268]; perfluorooctane-1-sulfonic acid [PMID 27153767]; succimer [PMID 26378955]; temozolomide [PMID 31758290]; testosterone [PMID 33359661]; trichostatin A [PMID 24935251]; valproic acid [PMID 23179753, 25979313, 27188386]; volatile organic compound [PMID 32699268]; zoledronic acid [PMID 20977926].